Ganglioside GalNAc-GM1(d20:1(4E))
=================================

SwissLipids class SLM:000758500.
Synonyms: N-acetyl-beta-D-galactosaminyl-(1->4)-beta-D-galactosyl-(1->3)-N-acetyl-beta-D-galactosaminyl-(1->4)-[N-acetyl-alpha-neuraminosyl-(2->3)]-beta-D-galactosyl-(1->4)-beta-D-glucosyl-(1<->1')-ceramide(d20:1(4E))(1-)
Parent class: N-acetyl-beta-D-galactosaminyl-(1->4)-beta-D-galactosyl-(1->3)-N-acetyl-beta-D-galactosaminyl-(1->4)-[N-acetyl-alpha-neuraminosyl-(2->3)]-beta-D-galactosyl-(1->4)-beta-D-glucosyl-(11')-ceramide(1-)
Formula: C66H112N4O36R
SMILES: [C@@]1(O[C@H]2[C@H]([C@H](O[C@H]([C@@H]2O)O[C@@H]3[C@H](O[C@@H](OC[C@@H]([C@@H](/C=C/CCCCCCCCCCCCCCC)O)NC(=O)*)[C@@H]([C@H]3O)O)CO)CO)O[C@H]4[C@@H]([C@H]([C@@H](O)[C@H](O4)CO)O[C@@H]5O[C@@H]([C@@H]([C@@H]([C@H]5O)O)O[C@H]6[C@@H]([C@H]([C@@H](O)[C@H](O6)CO)O)NC(C)=O)CO)NC(C)=O)(O[C@]([C@H](NC(=O)C)[C@H](C1)O)([C@@H]([C@H](O)CO)O)[H])C([O-])=O
ChEBI: CHEBI:141813
Lipid structures in the class: 85